Organism: Homo sapiens
Source: Lambert2018, binding domain

Members (43):
- CPSF4, CPSF4L, DHX57, DUS3L, HELZ, MBNL1, MBNL2, MBNL3, MKRN1, MKRN2, NUP42, PARP12, PPP1R10, PRR3, RC3H1, RC3H2, RNF113A, RNF113B, TOE1, TRMT1, UNK, UNKL, ZC3H10, ZC3H11A, ZC3H12A, ZC3H13, ZC3H14, ZC3H15, ZC3H18, ZC3H3, ZC3H4, ZC3H6, ZC3H7A, ZC3H7B, ZC3H8, ZC3HAV1, ZFP36, ZFP36L1, ZFP36L2, ZGPAT, ZMAT5, ZRSR2, ZRSR2P1

Category: CCCH ZF